An enzyme class
Reactions measured:
- 3-Dehydroshikimate <-> H2O + 3,4-Dihydroxybenzoate
- 3-Dehydroquinate <-> H2O + 3-Dehydroshikimate

EC 4.2.1.10, 3-dehydroquinate dehydratase (SABIO-RK enzyme)
Other names: 5-dehydroquinase; dehydroquinase; 3-dehydroquinate hydro-lyase (3-dehydroshikimate-forming); 3-dehydroquinate hydrolase; DHQase; dehydroquinate dehydratase; 3-dehydroquinase; 5-dehydroquinate dehydratase; 5-dehydroquinate hydro-lyase; 3-dehydroquinate hydro-lyase
Class: Lyases > Carbon-oxygen lyases > Hydro-lyases